Organism: Homo sapiens

Regulation collected from pathway and interaction resources:
- E2F4 (Transcription factor E2F4) represses transcription of [this gene product] [ORegAnno, PAZAR, DoRothEA confidence A; PMID 22951020]
- Binding partners, no direction known: AIRIM [HuRI, IntAct; PMID 25416956, 32296183]; CEP57L1 [HuRI, IntAct; PMID 25416956, 32296183]; COX17 [HPRD, IntAct, SPIKE; PMID 16189514, 25416956]; [this gene product] [HuRI, IntAct; PMID 25416956, 32296183]; KATNBL1 [HINT, HuRI, IntAct; PMID 26929214, 33961781, 25416956, 31515488, 32296183]; KLC4 [HuRI, IntAct; PMID 25416956, 32296183]

Intercellular roles and location: intracellular

Target: KATNAL1
Identifier: Q9BW62
Protein name: Katanin p60 ATPase-containing subunit A-like 1